Relations of Homo sapiens TUBB2A in Comparative Toxicogenomics Database, through Pathway Commons
This database curates links between chemicals and genes. Its gene-to-gene pairs are inferred by rule, often only because both genes are linked to the same chemical, so the cited papers may not show a direct effect.

TUBB2A has its expression controlled by INS [PMID 28628672]; NOG [PMID 27188386]; PPARA [PMID 19710929]; TNF [PMID 30547786].
TUBB2A has its state changed by ADIPOQ [PMID 19081562, 27156127]; AKR1C3 [PMID 19010312, 20036328, 27156127]; BMP15 [PMID 22366471, 27156127]; BMP2 [PMID 23313114, 27156127]; CGA [PMID 19501113, 20378682, 22451503, 27156127]; CGB3 [PMID 8263139, 18191855, 19368227, 20130263, 22429990, 22461451 and 2 more]; CGB5 [PMID 8263139, 18191855, 19368227, 20130263, 22429990, 22461451 and 2 more]; CGB8 [PMID 8263139, 18191855, 19368227, 20130263, 22429990, 22461451 and 2 more]; COMT [PMID 15288375, 27156127]; CYP19A1 [PMID 9435150, 16024248, 16030167, 16054388, 16569475, 21259292 and 4 more]; CYP1A1 [PMID 27156127, 31374317]; CYP2C19 [PMID 9714305, 27156127]; ESR1 [PMID 16061840, 27156127]; ESRRA [PMID 20351196, 27156127]; FGF8 [PMID 27156127]; FGF9 [PMID 22798350, 27156127]; FSHB [PMID 8263139, 17028438, 18535249, 19081562, 19501113, 22067323 and 12 more]; GDF9 [PMID 22366471, 27156127]; HSD17B1 [PMID 16054388, 18855374, 27156127]; HSD17B12 [PMID 16166196, 17280614, 17641292, 27156127]; HSD17B2 [PMID 16054388, 27156127]; HSD17B4 [PMID 16054388, 27156127]; HSD17B7 [PMID 16054388, 27156127]; IGF1 [PMID 17656051, 19081562, 21239528, 21315524, 22798350, 23152920 and 2 more]; IGF2 [PMID 24055520, 27156127].
TUBB2A has its state changed by LHB [PMID 8263139, 19394185, 23433069, 27156127]; NAMPT [PMID 23315983, 27156127]; PRL [PMID 2943108, 12650681, 27156127]; SULT1E1 [PMID 27156127]; TGFB1 [PMID 18635743, 27156127]; TNF [PMID 16030167, 27156127].
TUBB2A is affected by 17beta-estradiol [PMID 20660070, 27156127, 31614463]; 2,2',4,4'-Tetrabromodiphenyl ether [PMID 19095052]; 2,3,7,8-tetrachlorodibenzodioxine [PMID 20106945, 21215274, 26290441]; 2,4-dibromophenyl 2,4,6-tribromophenyl ether [PMID 31675489]; 3,3',5,5'-tetrabromobisphenol A [PMID 30098271]; 3-isobutyl-1-methyl-7H-xanthine [PMID 28628672]; 5-aza-2'-deoxycytidine [PMID 17330099]; 5-fluorouracil [PMID 33770205]; Bisphenol B [PMID 34186270]; Copper [PMID 24690739]; Enterolactone [PMID 19167446]; HC toxin [PMID 33770205]; Licochalcone B [PMID 33647349]; N(alpha)-methyl-L-tryptophan [PMID 31054353]; Rosiglitazone [PMID 25572481]; S-(1,2-dichlorovinyl)-L-cysteine [PMID 35811015]; acrylamide [PMID 32763439]; antimycin A [PMID 33512557, 33770205]; aristolochic acid A [PMID 33212167]; azoxystrobin [PMID 33512557]; benzo[a]pyrene [PMID 22316170, 26238291, 27901495]; benzo[a]pyrene diol epoxide I [PMID 19150397]; bisphenol A [PMID 25181051, 28628672, 29275510, 34186270, 35192832]; bisphenol F [PMID 34186270]; bleomycin A2 [PMID 33770205].
TUBB2A is affected by bortezomib [PMID 20977926]; butanal [PMID 26079696]; cadmium atom [PMID 24376830]; cisplatin [PMID 27392435]; cobalt dichloride [PMID 19320972]; copper(II) sulfate [PMID 19549813]; coumestrol [PMID 19167446]; crocidolite asbestos [PMID 25351596]; cyclosporin A [PMID 20106945, 25562108]; decabromodiphenyl ether [PMID 31675489]; deguelin [PMID 33512557]; dexamethasone [PMID 25047013, 28628672]; diallyl trisulfide [PMID 34995734]; disulfiram [PMID 24690739]; dorsomorphin [PMID 27188386]; doxorubicin [PMID 29803840]; entinostat [PMID 26272509, 27188386]; formaldehyde [PMID 23649840]; hexadecanoic acid [PMID 30547786]; indometacin [PMID 28628672]; isobutanol [PMID 29432896]; ivermectin [PMID 32959892]; lead(0) [PMID 28903495]; lipopolysaccharide [PMID 35811015]; methotrexate [PMID 24449571].
TUBB2A is affected by methylarsonous acid [PMID 23487506]; methylisothiazolinone [PMID 31629900]; methylmercury chloride [PMID 23179753, 26272509, 27188386, 28001369]; oleic acid [PMID 30547786]; panobinostat [PMID 26272509, 27188386]; perfluorononanoic acid [PMID 32588087]; perfluorooctane-1-sulfonic acid [PMID 32588087]; perfluorooctanoic acid [PMID 26879310, 32588087]; phenethyl isothiocyanate; phenylmercury acetate [PMID 26272509, 27188386]; pirinixic acid [PMID 19710929]; progesterone [PMID 20660070]; rotenone [PMID 33512557]; silicon dioxide [PMID 25351596]; sodium arsenite [PMID 28589171, 28595984, 29319823, 30528433, 34032870]; sunitinib [PMID 31533062]; tebufenpyrad [PMID 33512557]; temozolomide [PMID 31758290]; testosterone undecanoate [PMID 19074003]; thifluzamide [PMID 33512557]; thimerosal [PMID 27188386]; trichostatin A [PMID 28542535]; valproic acid [PMID 17963808, 23179753, 24935251, 25979313, 28001369, 29154799]; vorinostat [PMID 17330099, 27188386].
TUBB2A is in a complex with ESR1.